MNXR144572: Nitrite:(acceptor) oxidoreductase

Reaction: nitrite + ubiquinone-2 + H2O = ubiquinol-2 + nitrate
Mass and charge balanced.
Compounds:
- nitrite (MNXM107; chebi:16301), NO2, charge -1, SMILES O=N[O-]
- ubiquinone-2 (MNXM723089; chebi:46372), C19H26O4, charge 0, SMILES COC1=C(OC)C(=O)C(C/C=C(\C)CCC=C(C)C)=C(C)C1=O
- H2O (WATER; mnx:WATER), H2O, charge 0, SMILES [H]O[H]
- ubiquinol-2 (MNXM13204; chebi:167578), C19H28O4, charge 0, SMILES COC1=C(O)C(C)=C(C/C=C(\C)CCC=C(C)C)C(O)=C1OC
- nitrate (MNXM732398; chebi:17632), NO3, charge -1, SMILES O=[N+]([O-])[O-]
EC numbers: 1.7.99.4 (Transferred entry: 1.7.1.1, 1.7.1.2, 1.7.1.3, 1.7.5.1, 1.7.7.2 and 1.9.6.1)

The same reaction in each source database:
- ModelSEED rxn06110 (Nitrite:(acceptor) oxidoreductase): H+ + Nitrate + QH2 = H2O + Nitrite + Q
- ModelSEED rxn12296 (Nitrite:(acceptor) oxidoreductase; R02165): H+ + Nitrate + QH2 = H2O + Nitrite + Q
